# 5-phospho-alpha-D-ribose 1-diphosphate:4-aminobenzoate 5-phospho-beta-D-ribofuranosyltransferase (decarboxylating)
KEGG reaction R10337

## Equation
5-Phospho-alpha-D-ribose 1-diphosphate + 4-Aminobenzoate <=> 4-(beta-D-Ribofuranosyl)aniline 5'-phosphate + CO2 + Diphosphate

## Compounds
  CO2 (C00011, CO2)
  Diphosphate (C00013, H4P2O7)
  5-Phospho-alpha-D-ribose 1-diphosphate (C00119, C5H13O14P3)
  4-Aminobenzoate (C00568, C7H7NO2)
  4-(beta-D-Ribofuranosyl)aniline 5'-phosphate (C20559, C11H16NO7P)

## Enzymes
  beta-ribofuranosylphenol 5'-phosphate synthase (EC 2.4.2.54)

## Orthologs
  beta-ribofuranosylaminobenzene 5'-phosphate synthase (K06984)

## Cross-references
  RHEA: 48559
